MNXR161531: Phospholipid: diacylglycerol acyltransferase (18:2(9Z,12Z)/20:5(5Z,8Z,11Z,14Z,17Z)/20:4(5Z,8Z,11Z,14Z))

Reaction: 1,2-Diacyl-sn-glycerol(18:2(9Z,12Z)/20:5(5Z,8Z,11Z,14Z,17Z)) (MNXM1091559) + Phosphatidylethanolamine(14:0/20:4(5Z,8Z,11Z,14Z)) (MNXM1093842) = Triacylglycerol (18:2(9Z,12Z)/20:5(5Z,8Z,11Z,14Z,17Z)/20:4(5Z,8Z,11Z,14Z)) (MNXM1094225) + 1-tetradecanoyl-sn-glycero-3-phosphoethanolamine (MNXM1369092)
Not balanced or not checked.
Compounds:
- 1,2-Diacyl-sn-glycerol(18:2(9Z,12Z)/20:5(5Z,8Z,11Z,14Z,17Z)) (MNXM1091559; biggM:12dgr182n6205n3)
- Phosphatidylethanolamine(14:0/20:4(5Z,8Z,11Z,14Z)) (MNXM1093842; biggM:pe140204n6)
- Triacylglycerol (18:2(9Z,12Z)/20:5(5Z,8Z,11Z,14Z,17Z)/20:4(5Z,8Z,11Z,14Z)) (MNXM1094225; biggM:tag182n6205n3204n6)
- 1-tetradecanoyl-sn-glycero-3-phosphoethanolamine (MNXM1369092; chebi:84299), C19H40NO7P, charge 0, SMILES CCCCCCCCCCCCCC(=O)OC[C@@H](O)COP(=O)([O-])OCC[NH3+]

The same reaction in each source database:
- BiGG PLDAGAT_LNA_EPA_ARA_PE_9_c (Phospholipid: diacylglycerol acyltransferase (18:2(9Z,12Z)/20:5(5Z,8Z,11Z,14Z,17Z)/20:4(5Z,8Z,11Z,14Z))): 1-Acyl-sn-glycero-3-phosphoethanolamine (n-C14:0) + Triacylglycerol (18:2(9Z,12Z)/20:5(5Z,8Z,11Z,14Z,17Z)/20:4(5Z,8Z,11Z,14Z)) = 1,2-Diacyl-sn-glycerol(18:2(9Z,12Z)/20:5(5Z,8Z,11Z,14Z,17Z)) + Phosphatidylethanolamine(14:0/20:4(5Z,8Z,11Z,14Z))
